Organism: Oryza sativa subsp. japonica (Rice)

Member: 2-methoxy-6-polyprenyl-1,4-benzoquinol methylase, mitochondrial, gene COQ5 (Os01g0976600), UniProt Q5JNC0, EC 2.1.1.201
  a 2-methoxy-6-(all-trans-polyprenyl)benzene-1,4-diol + S-adenosyl-L-methionine = a 5-methoxy-2-methyl-3-(all-trans-polyprenyl)benzene-1,4-diol + S-adenosyl-L-homocysteine + H(+) [RHEA:28286]
  Location: Mitochondrion inner membrane; Peripheral membrane protein; Matrix side
  Function: Methyltransferase required for the conversion of 2-polyprenyl-6-methoxy-1,4-benzoquinol (DDMQH2) to 2-polyprenyl-3-methyl-6-methoxy-1,4-benzoquinol (DMQH2).
  Evidence for the pathway: by sequence model
Member: Solanesyl-diphosphate synthase 1, mitochondrial, gene SPS1 (Os06g0678200), UniProt Q653T6, EC 2.5.1.84
  7 isopentenyl diphosphate + (2E)-geranyl diphosphate = all-trans-nonaprenyl diphosphate + 7 diphosphate [RHEA:27563] PMID:20421194
  Cofactors: Mg(2+)
  Location: Mitochondrion
  Function: Involved in the supply of solanesyl diphosphate for ubiquinone-9 (UQ-9) biosynthesis in mitochondria. Farnesyl diphosphate is the preferred substrate.

Pathway: ubiquinone biosynthesis (cofactor biosynthesis) in Oryza sativa subsp. japonica (Rice).
